Koo2013 - Shear stress induced eNOS expression - Model 3 (BioModels BIOMD0000000466)

Organism: Homo sapiens
Publication: PMID 23708369
Annotated as: Reactome REACT_12443.3, GO:0034405, GO:0006809, GO:0002537

Publication: In silico modeling of shear-stress-induced nitric oxide production in endothelial cells through systems biology. | Koo A, Nordsletten D, Umeton R, Yankama B, Ayyadurai S, García-Cardeña G, Dewey CF Jr | Biophysical journal , 5/ 2013 , Volume 104 , pages: 2295-2306 , PubMed ID: 23708369 | Department of Biological Engineering, Massachusetts Institute of Technology, Cambridge, MA, USA. | Nitric oxide (NO) produced by vascular endothelial cells is a potent vasodilator and an antiinflammatory mediator. Regulating production of endothelial-derived NO is a complex undertaking, involving multiple signaling and genetic pathways that are activated by diverse humoral and biomechanical stimuli. To gain a thorough understanding of the rich diversity of responses observed experimentally, it is necessary to account for an ensemble of these pathways acting simultaneously. In this article, we have assembled four quantitative molecular pathways previously proposed for shear-stress-induced NO production. In these pathways, endothelial NO synthase is activated 1), via calcium release, 2), via phosphorylation reactions, and 3), via enhanced protein expression. To these activation pathways, we have added a fourth, a pathway describing actual NO production from endothelial NO synthase and its various protein partners. These pathways were combined and simulated using CytoSolve, a computational environment for combining independent pathway calculations. The integrated model is able to describe the experimentally observed change in NO production with time after the application of fluid shear stress. This model can also be used to predict the specific effects on the system after interventional pharmacological or genetic changes. Importantly, this model reflects the up-to-date understanding of the NO system, providing a platform upon which information can be aggregated in an additive way.

Compartments: default (size 1); Cell (size 1) GO:0005623; nucleus (size 1) GO:0005634

Species
- s35 [Cell]: degraded; initial 0
- s37 [Cell]: degraded; initial 10000
- pre_time [Cell]: symbol s38; degraded; initial 0
- Time [Cell]: symbol s39; protein; initial 0
- AP-1 [nucleus]: symbol s42; protein; initial 50
- pp-JNKK [Cell]: symbol s43; protein; initial 0.006; UniProt O14733 MAP2K7
- pp-JNK [Cell]: symbol s44; protein; initial 0; UniProt P45983 MAPK8
- KLF2 [Cell]: symbol s49; protein; initial 10; UniProt Q9Y5W3 KLF2
- eNOS-Cav-1 [Cell]: symbol s51; protein; initial 34.98; Ensembl ENST00000297494; UniProt Q03135 CAV1
- Shc [Cell]: symbol s91; protein; initial 819.25; UniProt P29353 SHC1
- p-Src [Cell]: symbol s92; protein; initial 18; UniProt P12931 SRC
- p-FAK [Cell]: symbol s93; protein; initial 0.605; UniProt Q05397 PTK2
- Src [Cell]: symbol s94; protein; initial 72; UniProt P12931 SRC
- FAK [Cell]: symbol s95; protein; initial 57; UniProt Q05397 PTK2
- JNKK [Cell]: symbol s96; protein; initial 299.706; UniProt O14733 MAP2K7
- MEKK1 [Cell]: symbol s97; protein; initial 98.514; UniProt Q13233 MAP3K1
- p-Shc [Cell]: symbol s98; protein; initial 157.162; UniProt P29353 SHC1
- JNK [Cell]: symbol s99; protein; initial 299.997; UniProt P45983 MAPK8
- p-JNKK [Cell]: symbol s100; protein; initial 0.288; UniProt O14733 MAP2K7
- p-MEKK1 [Cell]: symbol s101; protein; initial 1.486; UniProt Q13233 MAP3K1
- Ras:GTP [Cell]: symbol s102; protein; initial 0.616; CHEBI:57600; UniProt P01112 HRAS
- Ras:GDP [Cell]: symbol s103; protein; initial 119.384; CHEBI:17552; UniProt P01112 HRAS
- p-JNK [Cell]: symbol s104; protein; initial 0.003; UniProt P45983 MAPK8
- KLF2 [Cell]: symbol s105; rna; initial 0; UniProt Q9Y5W3 KLF2
- eNOS [Cell]: symbol s106; rna; initial 3.214; GeneID 4846
- aAP-1 [nucleus]: symbol s107; protein; initial 0
- eNOS [nucleus]: symbol s108; gene; initial 0; GeneID 4846
- p-FAK:Shc [Cell]: symbol s110; complex; initial 0.857; UniProt Q05397 PTK2; UniProt P29353 SHC1
- Grb2:Sos [Cell]: symbol s111; complex; initial 3.23; UniProt Q07889 SOS1; UniProt P62993 GRB2
- p-FAK:p-Shc [Cell]: symbol s112; complex; initial 15.962; UniProt Q05397 PTK2; UniProt P29353 SHC1
- p-FAK:p-Shc:Grb2:Sos [Cell]: symbol s113; complex; initial 5.577; UniProt Q05397 PTK2; UniProt P29353 SHC1; UniProt Q07889 SOS1; UniProt P62993 GRB2
- p-Shc:Grb2:Sos [Cell]: symbol s114; complex; initial 1.193; UniProt Q07889 SOS1; UniProt P62993 GRB2; UniProt P29353 SHC1
- eNOS [nucleus]: symbol s115; rna; initial 0.09; GeneID 4846
- Shear Stress [default]: symbol s119; unknown; initial 0; GO:0005576

Reactions
1. re102: FAK [Cell] <=> p-FAK [Cell]
   catalysts: Time [Cell], Shear Stress [default]
   rate = exp(unity - (s39 / tf)^0.35) * normal * ((s39 + tiny_num) / unimol)^(-0.65) * (unity - (s39 / tf)^0.35)
   with normal = 4 nM inv s, tf = 60 substance, unity = 1, unimol = 1 substance, tiny_num = 1e-06 substance
2. re103: Src [Cell] <=> p-Src [Cell]
   catalysts: Time [Cell], Shear Stress [default]
   rate = exp(unity - (s39 / tf)^1.3) * normal * (s39 / unimol)^0.3 * (unity - (s39 / tf)^1.3)
   with normal = 0.026 nM inv s, tf = 540 substance, unity = 1, unimol = 1 substance
3. re104 (heterodimer association): Shc [Cell] + p-FAK [Cell] <=> p-FAK:Shc [Cell]
   modifiers: Shc [Cell], p-FAK [Cell], p-FAK:Shc [Cell]
   rate = k3 * s91 * s93 - kr3 * s110
   with k3 = 0.1 inv nM s, kr3 = 1 inv sec
4. re105: p-FAK:Shc [Cell] <=> p-FAK:p-Shc [Cell]
   catalysts: p-Src [Cell]
   modifiers: p-FAK:Shc [Cell], p-FAK:p-Shc [Cell]
   rate = k4 * s110 * s92 - kr4 * s112
   with k4 = 8.33 inv nM s, kr4 = 5 inv sec
5. re106 (heterodimer association): p-FAK:p-Shc [Cell] + Grb2:Sos [Cell] <=> p-FAK:p-Shc:Grb2:Sos [Cell]
   modifiers: Grb2:Sos [Cell], p-FAK:p-Shc [Cell], p-FAK:p-Shc:Grb2:Sos [Cell]
   rate = k5 * s111 * s112 - kr5 * s113
   with k5 = 60 inv nM s, kr5 = 546 inv sec
6. re107 (dissociation): p-FAK:p-Shc:Grb2:Sos [Cell] <=> p-Shc:Grb2:Sos [Cell] + p-FAK [Cell]
   modifiers: p-FAK:p-Shc:Grb2:Sos [Cell], p-FAK [Cell], p-Shc:Grb2:Sos [Cell]
   rate = k6 * s113 - kr6 * s93 * s114
   with k6 = 2040 inv sec, kr6 = 15700 inv nM s
7. re108: p-Shc [Cell] => Shc [Cell]
   modifier: p-Shc [Cell]
   rate = V8 * s98 / (Km8 + s98)
   with V8 = 154 nM inv s, Km8 = 340 substance
8. re109 (dissociation): p-Shc:Grb2:Sos [Cell] => p-Shc [Cell] + Grb2:Sos [Cell]
   modifier: p-Shc:Grb2:Sos [Cell]
   rate = k7 * s114
   with k7 = 40.8 inv sec
9. re110 (transport): eNOS [nucleus] (RNA) => eNOS [Cell]
   modifier: eNOS [nucleus] (RNA)
   rate = k25 * s115
   with k25 = 0.001 inv sec
10. re111 (transcription): eNOS [nucleus] (gene) => eNOS [nucleus] (RNA)
   catalysts: aAP-1 [nucleus], KLF2 [Cell] (protein)
   rate = k24t1 * s107 + k24t2 * s49
   with k24t1 = 0.00012 nM inv s, k24t2 = 9e-06 nM inv s
11. re112: Ras:GDP [Cell] => Ras:GTP [Cell]
   catalysts: p-Shc:Grb2:Sos [Cell]
   modifier: Ras:GDP [Cell]
   rate = k9 * s114 * s103 / (s103 + Km9)
   with k9 = 0.222 inv sec, Km9 = 0.181 substance
12. re113: Ras:GTP [Cell] => Ras:GDP [Cell]
   modifier: Ras:GTP [Cell]
   rate = V10 * s102 / (Km10 + s102)
   with V10 = 0.289 nM inv s, Km10 = 0.0571 substance
13. re114: MEKK1 [Cell] => p-MEKK1 [Cell]
   catalysts: Ras:GTP [Cell]
   modifier: MEKK1 [Cell]
   rate = k11 * s102 * s97 / (Km11 + s97)
   with k11 = 0.035 inv sec, Km11 = 10 substance
14. re115: p-MEKK1 [Cell] => MEKK1 [Cell]
   modifier: p-MEKK1 [Cell]
   rate = V12 * s101 / (Km12 + s101)
   with Km12 = 8 substance, V12 = 0.125 nM inv s
15. re116: JNKK [Cell] => p-JNKK [Cell]
   catalysts: p-MEKK1 [Cell]
   modifier: JNKK [Cell]
   rate = k13 * s101 * s96 / (Km13 + s96)
   with k13 = 0.005 inv sec, Km13 = 15 substance
16. re117: p-JNKK [Cell] => JNKK [Cell]
   modifier: p-JNKK [Cell]
   rate = V14 * s100 / (s100 + Km14)
   with Km14 = 15 substance, V14 = 0.375 nM inv s
17. re118: JNK [Cell] => p-JNK [Cell]
   catalysts: pp-JNKK [Cell]
   modifier: JNK [Cell]
   rate = k17 * s99 * s43 / (s99 + Km17)
   with k17 = 0.002 inv sec, Km17 = 30 substance
18. re119: p-JNK [Cell] => JNK [Cell]
   modifier: p-JNK [Cell]
   rate = V18 * s104 / (s104 + Km18)
   with Km18 = 15 substance, V18 = 0.05 nM inv s
19. re120: eNOS [Cell] => s35 [Cell]
   modifier: eNOS [Cell]
   rate = k26 * s106
   with k26 = 2.8e-05 inv sec
20. re121 (translation): s37 [Cell] => eNOS-Cav-1 [Cell]
   catalysts: eNOS [Cell]
   rate = V27 * s106 / (s106 + Km27)
   with V27 = 0.02824 nM inv s, Km27 = 16 substance
21. re122: pre_time [Cell] => Time [Cell]
   rate = unitime
   with unitime = 1 nM inv s
22. re123: pp-JNKK [Cell] => p-JNKK [Cell]
   modifier: pp-JNKK [Cell]
   rate = V16 * s43 / (s43 + Km16)
   with V16 = 0.375 nM inv s, Km16 = 15 substance
23. re124: p-JNKK [Cell] => pp-JNKK [Cell]
   catalysts: p-MEKK1 [Cell]
   modifier: p-JNKK [Cell]
   rate = k15 * s100 * s101 / (Km15 + s100)
   with k15 = 0.005 inv sec, Km15 = 15 substance
24. re125: pp-JNK [Cell] => p-JNK [Cell]
   modifier: pp-JNK [Cell]
   rate = V20 * s44 / (Km20 + s44)
   with V20 = 0.05 nM inv s, Km20 = 15 substance
25. re126: p-JNK [Cell] => pp-JNK [Cell]
   catalysts: pp-JNKK [Cell]
   modifier: p-JNK [Cell]
   rate = k19 * s104 * s43 / (Km19 + s104)
   with k19 = 0.002 inv sec, Km19 = 30 substance
26. re127: AP-1 [nucleus] => aAP-1 [nucleus]
   catalysts: pp-JNK [Cell]
   modifier: AP-1 [nucleus]
   rate = s44 * s42 * k21 / (Km21 + s42)
   with Km21 = 25 substance, k21 = 4e-05 inv sec
27. re128: aAP-1 [nucleus] => AP-1 [nucleus]
   modifier: aAP-1 [nucleus]
   rate = V22 * s107 / (s107 + Km22)
   with Km22 = 5 substance, V22 = 0.002 nM inv s
28. re129 (translation): KLF2 [Cell] (RNA) => KLF2 [Cell] (protein)
   catalysts: Time [Cell]
   rate = exp(tau * (delay - s39 / tc)) / (1 + 2 * exp(tau * (delay - s39 / tc)) + exp(2 * tau * (delay - s39 / tc))) / uc * 29.256
   with tau = 0.55, tc = 3600 substance, uc = 3600, delay = 5, unity = 20 nM inv s